RIOX2 (MYC induced nuclear antigen)
Signalling relations curated in SPIKE. Organism: Homo sapiens.

- Upstream: MYC activates (+) RIOX2 by transcription regulation [Tsuneoka 2002, PMID 12091391] [Zeller 2006, PMID 17093053]
- Interacts with: RIOX2 (Y2H) [PMID 16189514]; RIOX2 (Y2H) [PMID 16189514]